SYK (spleen tyrosine kinase)
Signalling relations curated in SPIKE. Organism: Homo sapiens.

- Member of: GP VI:phosphorylated Fc Epsilon R1 gamma:Collagen (complex)
- Upstream: CBLB inhibits (-) SYK by ubiquitination [Sohn 2003, PMID 12771181]
- Upstream: LCK activates (+) SYK by phosphorylation [Kurosaki 1994, PMID 7513017]
- Upstream: SYK activates (+) SYK by phosphorylation [Kitanaka 1998, PMID 9446655]
- Upstream: PRKD1 activates (+) SYK by phosphorylation [Sidorenko 1996, PMID 8885868]
- Upstream: FYN activates (+) SYK by phosphorylation [Kurosaki 1994, PMID 7513017]
- Upstream: LYN activates (+) SYK by phosphorylation [Kurosaki 1994, PMID 7513017]
- Upstream: JAK1 activates (+) SYK by phosphorylation [Zhou 2000, PMID 10825200]
- Upstream: MYC inhibits (-) SYK by transcription regulation. MYC putative target genes [Zeller 2006, PMID 17093053]
- Downstream: SYK activates (+) CBL by phosphorylation [Beitz 1999, PMID 10551821]
- Downstream: SYK activates (+) HCLS1 by phosphorylation [Hao 2004, PMID 15166239]
- Downstream: SYK activates (+) PLCG1 by phosphorylation [Fu 1998, PMID 9697839]
- Downstream: SYK activates (+) SYK by phosphorylation [Kitanaka 1998, PMID 9446655]
- Downstream: SYK activates (+) LAX1 by phosphorylation [Zhu 2002, PMID 12359715]
- Downstream: SYK activates (+) DUSP3 by phosphorylation [Alonso 2003, PMID 12447358]
- Downstream: SYK activates (+) CD79B by phosphorylation [Rolli 2002, PMID 12453414]
- Downstream: SYK activates (+) SHC1 by phosphorylation [Harmer 1997, PMID 9199344]
- Downstream: SYK activates (+) GAB2 by phosphorylation [Maus 2009, PMID 18950707]
- Downstream: SYK activates (+) CD79A by phosphorylation [Rolli 2002, PMID 12453414]
- Downstream: SYK activates (+) PIK3AP1 by phosphorylation [Okada 2000, PMID 11163197]
- Downstream: SYK activates (+) BLNK by phosphorylation [Fu 1998, PMID 9697839]
- Downstream: SYK activates (+) SH3BP2 by phosphorylation [Foucault 2005, PMID 15345594]
- Interacts with: EGFR [PMID 16273093]; PTK2 (IP) [PMID 16189514]; POU2AF1 (Y2H) [PMID 17145710]; UBB (IP) [PMID 16189514]; AKT1 [PMID 19783684]; BLNK (IP) [PMID 16189514, 18369315]; FCGR1A (IP) [PMID 16189514]; PIK3R2 (Y2H) [PMID 15536084]; VAV2 [PMID 10749872]; VAV1 (IP) [PMID 10092764, 16189514]; STAT3 (IP) [PMID 16189514]; IL2RB [PMID 9520455]; PIK3R1 (Y2H) [PMID 15536084]; SLA (IP) [PMID 10449770, 16189514]; TRAF6 (IP) [PMID 16189514]; NFAM1 [PMID 15143214]; CTTN (IP) [PMID 16189514]; PRKD1 [PMID 8885868]; EZR (IP) [PMID 16189514]; LCK (IP) [PMID 8621719, 16189514]; CD79A [PMID 7538118]; PTPN6 (IP) [PMID 16189514]; CBLB (IP) [PMID 10022120, 16189514]; ERBB3 [PMID 16273093]; GRB2 (IP) [PMID 16189514]
- Interacts with: CBL [PMID 8621719]; FCER1G (Y2H) [PMID 17145710]; CD79B [PMID 7538118]; FYN (IP) [PMID 9535867, 16713569]; LCP2 (IP) [PMID 16189514]; ERBB2 [PMID 16273093]; ERBB4 [PMID 16273093]; SH3BP2 [PMID 15345594]; FGR (Y2H) [PMID 15536084]; SRC (IP) [PMID 16189514]; ITGB2 (Y2H) [PMID 17145710]; PLCG2 [PMID 19783684]; STAT5A (IP) [PMID 16189514]; IL4R [PMID 19783684]; CD22 (Y2H) [PMID 12393534, 17145710]; LAT (IP) [PMID 16189514]